Skap2 (src family associated phosphoprotein 2)
Mus musculus, PhosphoSitePlus regulatory sites

Protein type: Adaptor/scaffold
UniProt: Q3UND0

Modified sites with a known effect (1):
- Y260 phosphorylation: QPIDDEIyEELPEEE | function: molecular association, regulation | process: cell motility, induced; cell growth, altered | protein binding: LYN (induced); Hck (induced); Fyn (induced) | PMID 11063873; 23897807
